Pathway figure: Hepatic lipid droplets: A balancing act between energy storage and metabolic dysfunction in NAFLD
Paper: Hepatic lipid droplets: A balancing act between energy storage and metabolic dysfunction in NAFLD. Douglas G. Mashek. Mol Metab. 2021 Aug;50:101115. PMC8324678, F3
Candidate Homo sapiens genes, from OCR of the figure and alias matching: PNPLA3, PLIN2, MBOAT7, TM6SF2

Caption: Proposed mechanisms through which genetic variants influence NAFLD and its comorbidities. (A) The PNPLA3 I148M variant is resistant to ubiquitination, resulting in increased levels of PNPLA3, which can bind and sequester the ATGL co-activator CGI-58 to inhibit lipolysis. (B) The PNPLA3 I148M variant has reduced activity to transfer PUFA acyl chains from TAG or DAG. As a result, there is an enrichment of PUFAs in TAGs and DAGs, which may explain the uncoupling of steatosis from insulin resistance (IR) in carriers of the mutant. C) The I148M SNP also has reduced retinal ester hydrolase activity, which may serve to promote HSC-mediated pro-inflammatory and pro-fibrogenic signaling compared to wild-type PNPLA3. (D) The rs176834314 variant of 17β-HSD13 has reduced retinol dehydrogenase activity that renders carriers more resistant to NASH through unknown mechanisms. (E) The rs641738 variant of MBOAT7 leads to lower levels of the MBOAT7 protein, which has lysophosphatidylinositol acyltransferase activity. As a consequence, increased levels of lysophosphatidylinositol can promote TAG synthesis and cellular dysfunction, leading to NASH. (F) PLIN2 S251P potentially promotes steatosis through increased antagonism of ATGL. As PLIN2 regulates inflammation, it is speculated that this variant may enhance inflammatory signaling to promote NASH. (G) TM6SF2 resides in the ER where it is involved in the incorporation of PUFAs into TAG and phospholipids and VLDL secretion. The E267K variant reduces TM6SF2 protein levels and impairs PUFA enrichment and VLDL secretion. This variant increases NASH incidence but reduces CVD, likely as a result of reduced circulating cholesterol. Solid arrows represent enzymatic conversion or movement through the cell and dashed lines represent signaling. The line width represents flux through a given enzyme or pathway.
